# PAC3-PAC4 complex

Organism: Homo sapiens
Source: CORUM
Cell line: HEK293T cells
Purification: anti tag coimmunoprecipitation
Reference: PMID 17707236

20S proteasome assembly is orchestrated by two distinct pairs of chaperones in mammals, the PAC1-PAC2 complex and the PAC3-PAC4 complex.

Subunits (2):
- PSMG3 (proteasome assembly chaperone 3): Proteasome assembly chaperone 3
- PSMG4 (proteasome assembly chaperone 4): Proteasome assembly chaperone 4

Functions: protein-containing complex assembly
